Left side:
- salicylate: CHEBI:30762; formula C7H5O3, charge -1; SMILES O=C([O-])c1ccccc1O
- NADH [NADH(2−)]: CHEBI:57945; formula C21H27N7O14P2, charge -2; SMILES NC(=O)C1=CN([C@@H]2O[C@H](COP(=O)([O-])OP(=O)([O-])OC[C@H]3O[C@@H](n4cnc5c(N)ncnc54)[C@H](O)[C@@H]3O)[C@@H](O)[C@H]2O)C=CC1
- O2 [dioxygen]: CHEBI:15379; formula O2, charge 0; SMILES O=O
- H(+) [hydron]: CHEBI:15378; formula H, charge 1; SMILES [H+]
Right side:
- 2,3-dihydroxybenzoate: CHEBI:36654; formula C7H5O4, charge -1; SMILES O=C([O-])c1cccc(O)c1O
- NAD(+) [NAD(1−)]: CHEBI:57540; formula C21H26N7O14P2, charge -1; SMILES NC(=O)c1ccc[n+]([C@@H]2O[C@H](COP(=O)([O-])OP(=O)([O-])OC[C@H]3O[C@@H](n4cnc5c(N)ncnc54)[C@H](O)[C@@H]3O)[C@@H](O)[C@H]2O)c1
- H2O [water]: CHEBI:15377; formula H2O, charge 0; SMILES O
Reaction SMILES (left to right): O=C([O-])C1=C(O)C=CC=C1.NC(=O)C1=CN([C@@H]2O[C@H](COP(=O)([O-])OP(=O)([O-])OC[C@H]3O[C@@H](N4C=NC5=C4N=CN=C5N)[C@H](O)[C@@H]3O)[C@@H](O)[C@H]2O)C=CC1.O=O.[H+]>>O=C([O-])C1=CC=CC(O)=C1O.NC(=O)C1=CC=C[N+]([C@@H]2O[C@H](COP(=O)([O-])OP(=O)([O-])OC[C@H]3O[C@@H](N4C=NC5=C4N=CN=C5N)[C@H](O)[C@@H]3O)[C@@H](O)[C@H]2O)=C1.[H]O[H]
Status: approved, chemically balanced.

Enzymes curated in Swiss-Prot (3 proteins, 1 organisms):
- Arabidopsis thaliana (Mouse-ear cress): DMR6, Protein DOWNY MILDEW RESISTANCE 6 (Q9FLV0; by similarity); DLO2, Protein DMR6-LIKE OXYGENASE 2 (Q9ZSA7; by similarity); DLO1, Protein DMR6-LIKE OXYGENASE 1 (Q9ZSA8; experimental; PMID:23959884)

Literature: PMID:23959884

These participants make up RHEA:51792: salicylate + NADH + O2 + H(+) = 2,3-dihydroxybenzoate + NAD(+) + H2O
